ykoK regulon
Streptococcus mitis B6, RegPrecise 3

Biological process: Magnesium homeostasis
Effector: Magnesium ion, (Mg2+)
Regulator family: RF00380
Regulog: ykoK - Streptococcaceae
Regulator type: RNA regulatory element
Size: 1 genes in 1 operons
Method: comparative genomics reconstruction; positions are relative to the first gene's start codon

Regulated operons:
- mgtB. Element: GAAAACGGTAGGTGA... at -346 (score 64.4). Genes: mgtB (smi_1923): Mg(2+) transport ATPase, P-type (EC 3.6.3.2).
